N-acetyl-alpha-neuraminosyl-(2->3)-beta-D-galactosyl-(1->4)-D-glucose (cpd39037) in ModelSEED biochemistry

formula C23H38NO19, charge -1; SMILES CC(=O)N[C@H]1[C@H]([C@H](O)[C@H](O)CO)O[C@@](O[C@H]2[C@@H](O)[C@@H](CO)O[C@@H](O[C@H]3[C@H](O)[C@@H](O)C(O)O[C@@H]3CO)[C@@H]2O)(C(=O)[O-])C[C@@H]1O; InChIKey CILYIEBUXJIHCO-METZQCMUSA-M

Synonyms: alpha-NeuAc-(2->3)-beta-D-Gal-(1->4)-D-Glc(1-)

ChEBI 156068

Formed in:
- H2O + ganglioside GM3 <=> N-acetyl-alpha-neuraminosyl-(2->3)-beta-D-galactosyl-(1->4)-D-glucose + an N-acyl-sphingoid base (rxn55887)
Consumed in:
- H2O + N-acetyl-alpha-neuraminosyl-(2->3)-beta-D-galactosyl-(1->4)-D-glucose => LACT + Neu5Ac (rxn55728)